MNXR195917: reaction in the MetaNetX namespace

Reaction: dTDP-L-oleandrose + Avermectin B2b monosaccharide = Avermectin B2b + dTDP + 3 H(+)
Mass and charge balanced.
Compounds:
- dTDP-L-oleandrose (MNXM1082; chebi:29732), C17H28N2O14P2, charge 0, SMILES CO[C@H]1C[C@@H](OP(=O)(O)OP(=O)(O)OC[C@H]2O[C@@H](N3C=C(C)C(=O)NC3=O)C[C@@H]2O)O[C@@H](C)[C@@H]1O
- Avermectin B2b monosaccharide (MNXM1370816; chebi:29545), C40H60O12, charge 0, SMILES CO[C@H]1C[C@H](O[C@@H]2/C(C)=C/C[C@@H]3C[C@@H](C[C@]4(C[C@H](O)[C@H](C)[C@@H](C(C)C)O4)O3)OC(=O)[C@@H]3C=C(C)[C@@H](O)[C@H]4OC/C(=C\C=C\[C@@H]2C)[C@]43O)O[C@@H](C)[C@@H]1O
- Avermectin B2b (MNXM1363749; chebi:29543), C47H72O15, charge 0, SMILES CO[C@H]1C[C@H](O[C@H]2[C@H](C)O[C@@H](O[C@@H]3/C(C)=C/C[C@@H]4C[C@@H](C[C@]5(C[C@H](O)[C@H](C)[C@@H](C(C)C)O5)O4)OC(=O)[C@@H]4C=C(C)[C@@H](O)[C@H]5OC/C(=C\C=C\[C@@H]3C)[C@]54O)C[C@@H]2OC)O[C@@H](C)[C@@H]1O
- dTDP (MNXM152; chebi:58369), C10H13N2O11P2, charge -3, SMILES CC1=CN([C@H]2C[C@H](O)[C@@H](COP(=O)([O-])OP(=O)([O-])[O-])O2)C(=O)NC1=O
- H(+) (MNXM1; mnx:PROTON), H, charge 1, SMILES [H+]
EC numbers: 2.4.1.-

The same reaction in each source database:
- KEGG R06493: Avermectin B2b monosaccharide + dTDP-L-oleandrose <=> Avermectin B2b + dTDP
